Reaction: 5beta-Cholestane-3alpha,7alpha,12alpha,23,25-pentol + NADP(+) + H2O = H(+) + 5beta-cholestane-3alpha,7alpha,12alpha,25-tetrol + O2 + NADPH
Mass and charge balanced.
Compounds:
- 5beta-Cholestane-3alpha,7alpha,12alpha,23,25-pentol (MNXM1103020; chebi:186871), C27H48O5, charge 0, SMILES C[C@H](CC(O)CC(C)(C)O)[C@H]1CC[C@H]2[C@@H]3[C@H](O)C[C@@H]4C[C@H](O)CC[C@]4(C)[C@H]3C[C@H](O)[C@]12C
- NADP(+) (MNXM5; chebi:58349), C21H25N7O17P3, charge -3, SMILES NC(=O)C1=CC=C[N+]([C@@H]2O[C@H](COP(=O)([O-])OP(=O)([O-])OC[C@H]3O[C@@H](N4C=NC5=C4N=CN=C5N)[C@H](OP(=O)([O-])[O-])[C@@H]3O)[C@@H](O)[C@H]2O)=C1
- H2O (WATER; mnx:WATER), H2O, charge 0, SMILES [H]O[H]
- H(+) (MNXM1; mnx:PROTON), H, charge 1, SMILES [H+]
- 5beta-cholestane-3alpha,7alpha,12alpha,25-tetrol (MNXM733636; biggM:CE1272), C27H48O4, charge 0, SMILES C[C@H](CCCC(C)(C)O)[C@H]1CC[C@H]2[C@@H]3C(O)CC4CC(O)CC[C@]4(C)[C@H]3CC(O)[C@]12C
- O2 (MNXM735438; chebi:15379), O2, charge 0, SMILES O=O
- NADPH (MNXM738702; chebi:57783), C21H26N7O17P3, charge -4, SMILES NC(=O)C1=CN([C@@H]2O[C@H](COP(=O)([O-])OP(=O)([O-])OC[C@H]3O[C@@H](N4C=NC5=C4N=CN=C5N)[C@H](OP(=O)([O-])[O-])[C@@H]3O)[C@@H](O)[C@H]2O)C=CC1

The same reaction in each source database:
- BiGG: H2O H2O + Nicotinamide adenine dinucleotide phosphate + 5beta-cholestane-3alpha,7alpha,12alpha,23,25-pentol = H+ + Nicotinamide adenine dinucleotide phosphate - reduced + O2 O2 + 5beta-cholestane-3alpha,7alpha,12alpha,25-tetrol
- VMH: O2 + h + Nicotinamide adenine dinucleotide phosphate - reduced + 5beta-cholestane-3alpha,7alpha,12alpha,25-tetrol => Water + Nicotinamide adenine dinucleotide phosphate + 5beta-cholestane-3alpha,7alpha,12alpha,23,25-pentol

Names: RE1809

Source identifiers: BiGG RE1809C, BiGG RE1809R, VMH RE1809C, VMH RE1809R
MetaNetX MNXR103544
